cis-zeatin biosynthesis

Organisms with evidence: Arabidopsis thaliana
Source: PlantCyc 17.0

Steps:
1. prenyl pyrophosphate + an adenosine37 in tRNA => N6-(3-methylbut-2-en-1-yl)-adenosine37 in tRNA + pyrophosphate (EC 2.5.1.75; RXN0-6274)
   enzyme: tRNA isopentenyltransferase [Arabidopsis thaliana], encoded by IPT2 (AT2G27760); evidence: PMID 14726522, 11999372. Note: The Arabidopsis IPT2 gene encodes a tRNA isopentenyltransferase (IPPT). tRNA isopentenyl transferases catalyze the transfer of adenine at position 37 of certain tRNAs. The IPT2 gene was expressed into a strain of S.cerevisiae that lacks the intrinsic tRNA isopentenyltransferase MOD5 gene.
2. N6-(3-methylbut-2-en-1-yl)-adenosine37 in tRNA + dioxygen + a reduced two electron carrier => cis-hydroxy-prenyl-tRNA + H2O + an oxidized electron carrier (RXN-4544)
   no enzyme is linked to this step in the database
3. cis-hydroxy-prenyl-tRNA => cis-zeatin riboside monophosphate (RXN-4545)
   no enzyme is linked to this step in the database
4. cis-zeatin riboside monophosphate + H2O => cis-zeatin riboside + phosphate (RXN-4542)
   no enzyme is linked to this step in the database
5. cis-zeatin riboside + H2O => D-ribofuranose + cis-zeatin (RXN-4541)
   no enzyme is linked to this step in the database

Genes (1): IPT2

Identifier: PWY-2781
Pathway class: Cytokinin Biosynthesis
Linked pathways: cis-zeatin -> cytokinin-O-glucosides biosynthesis; prenyl pyrophosphate -> mevalonate pathway I (eukaryotes and bacteria)
Expected taxonomic range: Embryophyta
References: PMID 12644686, 20590995, 14726522, 11999372, 12228609, 9701607, 12231873

Summary:
General Information: cytokinins have profound physiological roles in plants, e.g. promotion of cell division, release of lateral buds from apical dominance, and delay of senescence. The biological activity of cytokinins have long been studied. However, the uncertainty persists as to how different classes of cytokinins play different roles in plant development. The main form of cytokinin in plant cytoplasmic prenylated-tRNAs is cis-zeatin. Although cis-zeatins can sometimes be found in plants in the tRNA-free form [PMID 12228609], and even be the predominant form of cytokinins in the species Cicer arietinum [PMID 9701607], the physiological relevance of cis-hydroxylated cytokinins remains unclear. Indeed, in plants, it has been shown that cis-cytokinins have only low activity. The most biologically-relevant cytokinins have a trans-hydroxylated N6 side-chain. With the uncovered existence of a zeatin cis-trans isomerase [PMID 12231873] came the postulate that cis-type cytokinins could contribute to the synthesis of trans-type cytokinins. This possibility is however thought to be improbable [PMID 14726522]. In Arabidopsis thaliana the trans-type cytokinins are synthesized in plastids from DMAPP precursors originating from the plastidic methylerythritol (MEP) pathway (see trans-zeatin biosynthesis), conversely the cis-type cytokinins are synthesized through prenylation of tRNA molecules in the cytosol using DMAPP precursors originating from the cytosolic mevalonate (MVA) pathway. Key Notes on the Enzymes: so far only one enzyme has been characterized for the tRNA-dependent cytokinin biosynthesis in Arabidopsis. The tRNA isopentenyltransferase activity of the enzyme encoded by IPT2 was demonstrated by heterologous expression of the gene in yeast [PMID 11999372]. To date no enzyme able to catalyze the stereo-specific hydroxylation of the isoprene side chain has been found and it is not known whether this hydroxylation step occurs after pentenylation of the tRNA adenine using DMAPP as a substrate or whether an hydroxylated analogue of DMAPP could give cis-zeatin-tRNA directly [PMID 11999372].
